methoxyacetic acid
Mus musculus, Comparative Toxicogenomics Database, MeSH C013598

Methoxyacetic acid affects the expression of mRNA:
- Casd1, Cbr3, Cdca7, Cyp2s1, Dapk1, Dennd2c, Depdc7, Epb41l3, H1f0, Il18, Kdm4b, Lgr4, Manea, Mlf1, Nfyb, Psmc3ip, Pxmp2, Rab25, Rad51c, Septin9, Stxbp4, Tmem9b, Unc13b, Zcchc18, Zfp518a (PMID 20421339)
- Aldh1a2, Cyp26a1 (PMID 32496642)
- Tuba1a (PMID 27015953)

Methoxyacetic acid results in decreased expression of mRNA:
- Lfng, Meox1, Mixl1, Msgn1, Notch1, Snai1, T, Tbx6, Wnt3 (PMID 32496642)
- Esr1 (PMID 20049119)
- Igfbp3 (PMID 18486176)
- Mta1 (PMID 17401724)

Methoxyacetic acid results in increased expression of mRNA:
- Cdx1, Hoxa1 (PMID 32496642)
- Cyp17a1 (PMID 18486176)
- Shbg (PMID 12606434)

Methoxyacetic acid results in increased expression of protein:
- Hspa8 (PMID 15959878)
- Shbg (PMID 12606434)

Methoxyacetic acid results in decreased expression of protein:
- Mta1 (PMID 17401724)
- Rpsa (PMID 12805644)

Methoxyacetic acid results in increased acetylation of protein:
- H4c16 (PMID 15103026)

Methoxyacetic acid results in decreased activity of protein:
- Hdac1 (PMID 32496642)

Interactions in context:
- methoxyacetic acid promotes the reaction [Dihydrotestosterone results in increased activity of AR protein] (PMID 12606434)
- 4-(2-(5,6-dihydro-5,5-dimethyl-8-(2-phenylethynyl)naphthalen-2-yl)ethen-1-yl)benzoic acid inhibits the reaction [methoxyacetic acid results in increased expression of CDX1 mRNA] (PMID 32496642)
- CLU protein affects the susceptibility to methoxyacetic acid (PMID 11906924)
- methoxyacetic acid results in increased expression of and results in increased secretion of CLU protein (PMID 15840169)
- omega-Agatoxin IVA inhibits the reaction [methoxyacetic acid results in increased expression of and results in increased secretion of CLU protein] (PMID 15840169)
- 4-(2-(5,6-dihydro-5,5-dimethyl-8-(2-phenylethynyl)naphthalen-2-yl)ethen-1-yl)benzoic acid inhibits the reaction [methoxyacetic acid results in increased expression of HOXA1 mRNA] (PMID 32496642)

Effects on cell and tissue processes:
- 4-(2-(5,6-dihydro-5,5-dimethyl-8-(2-phenylethynyl)naphthalen-2-yl)ethen-1-yl)benzoic acid inhibits the reaction [methoxyacetic acid results in decreased axis elongation], in Pluripotent Stem Cells, Cell Line, Tumor, Gastrula, Cells, Cultured (PMID 32496642)
- methoxyacetic acid results in decreased axis elongation, in Pluripotent Stem Cells, Cell Line, Tumor, Gastrula, Cells, Cultured (PMID 32496642)
- methoxyacetic acid results in increased positive regulation of cell death, in Embryonic Stem Cells, Cells, Cultured (PMID 25786529)
- methoxyacetic acid results in decreased positive regulation of stem cell differentiation, in Embryonic Stem Cells, Cells, Cultured (PMID 25786529)
- methoxyacetic acid affects regulation of gastrulation, in Embryoid Bodies, Embryonal Carcinoma Stem Cells (PMID 28184906)
